Pathway figure: Schematic representation of the Imd signaling pathway in Drosophila S2 cells
Paper: Inhibitor of apoptosis 2 and TAK1-binding protein are components of the Drosophila Imd pathway. Anni Kleino, et al. EMBO J. 2005 Oct 5;24(19):3423-3434. PMC1276168, F6
Text mining of the figure suggests these Drosophila melanogaster genes: Fadd, Tak1, key, Dredd, PGRP-LE

Caption: Schematic representation of the Imd signaling pathway in Drosophila S2 cells. The asterisk (*) represents a physical interaction of PGRP-LC and Imd detected by immunoprecipitation assay (). Two asterisks (**) represents the interaction of TAB and TAK1 detected in a yeast two-hybrid screen (). As neither TAB, TAK1 nor Iap2 dsRNA treatment affected Relish cleavage, we conclude that these factors affect antimicrobial peptide release via a cleavage independent mechanism. We speculate that the mechanism may involve Relish nuclear transportation, JNK pathway activation or possibly the activation of another yet unidentified transcriptional cofactor for Relish (question marks).
